A compound

[Properties]
- Formula: C4H9O7P
- Exact mass: 200.0086
- Mol weight: 200.0838

Name of this compound: D-Threose 4-phosphate
KEGG compound C03109

[Cross-references]
- PubChem: 6005
- ChEBI: 27508
- NIKKAJI: J937.091I
